(11Z)-eicosenoate + ATP + CoA = (11Z)-eicosenoyl-CoA + AMP + diphosphate
Rhea reaction RHEA:83035

Left side:
- (11Z)-eicosenoate [gondoate]: CHEBI:32426; formula C20H37O2, charge -1; SMILES CCCCCCCC/C=C\CCCCCCCCCC(=O)[O-]
- ATP [ATP(4−)]: CHEBI:30616; formula C10H12N5O13P3, charge -4; SMILES Nc1ncnc2c1ncn2[C@@H]1O[C@H](COP(=O)([O-])OP(=O)([O-])OP(=O)([O-])[O-])[C@@H](O)[C@H]1O
- CoA [coenzyme A(4−)]: CHEBI:57287; formula C21H32N7O16P3S, charge -4; SMILES CC(C)(COP(=O)([O-])OP(=O)([O-])OC[C@H]1O[C@@H](n2cnc3c(N)ncnc32)[C@H](O)[C@@H]1OP(=O)([O-])[O-])[C@@H](O)C(=O)NCCC(=O)NCCS
Right side:
- (11Z)-eicosenoyl-CoA [(11Z)-eicosenoyl-CoA(4−)]: CHEBI:74069; formula C41H68N7O17P3S, charge -4; SMILES CCCCCCCC/C=C\CCCCCCCCCC(=O)SCCNC(=O)CCNC(=O)[C@H](O)C(C)(C)COP(=O)([O-])OP(=O)([O-])OC[C@H]1O[C@@H](n2cnc3c(N)ncnc32)[C@H](O)[C@@H]1OP(=O)([O-])[O-]
- AMP [adenosine 5'-monophosphate(2−)]: CHEBI:456215; formula C10H12N5O7P, charge -2; SMILES Nc1ncnc2c1ncn2[C@@H]1O[C@H](COP(=O)([O-])[O-])[C@@H](O)[C@H]1O
- diphosphate [diphosphate(3−)]: CHEBI:33019; formula HO7P2, charge -3; SMILES O=P([O-])([O-])OP(=O)([O-])O
Reaction SMILES (left to right): CCCCCCCC/C=C\CCCCCCCCCC(=O)[O-].NC1=NC=NC2=C1N=CN2[C@@H]1O[C@H](COP(=O)([O-])OP(=O)([O-])OP(=O)([O-])[O-])[C@@H](O)[C@H]1O.CC(C)(COP(=O)([O-])OP(=O)([O-])OC[C@H]1O[C@@H](N2C=NC3=C2N=CN=C3N)[C@H](O)[C@@H]1OP(=O)([O-])[O-])[C@@H](O)C(=O)NCCC(=O)NCCS>>CCCCCCCC/C=C\CCCCCCCCCC(=O)SCCNC(=O)CCNC(=O)[C@H](O)C(C)(C)COP(=O)([O-])OP(=O)([O-])OC[C@H]1O[C@@H](N2C=NC3=C2N=CN=C3N)[C@H](O)[C@@H]1OP(=O)([O-])[O-].NC1=NC=NC2=C1N=CN2[C@@H]1O[C@H](COP(=O)([O-])[O-])[C@@H](O)[C@H]1O.O=P([O-])([O-])OP(=O)([O-])O
Status: preliminary, chemically balanced.
Gene Ontology function: GO:0004467 long-chain fatty acid-CoA ligase activity
Comment: Inferred from experimental evidence in parent RHEA:15421.
Specific form of: a long-chain fatty acid + ATP + CoA = a long-chain fatty acyl-CoA + AMP + diphosphate (RHEA:15421)

Enzymes curated in Swiss-Prot (17 proteins, 7 organisms):
- Bos taurus (Bovine): ACSBG1, Long-chain-fatty-acid--CoA ligase ACSBG1 (Q2KHW5; physiological direction left-to-right; by similarity)
- Cavia porcellus (Guinea pig): ACSL1, Long-chain-fatty-acid--CoA ligase 1 (Q9JID6; physiological direction left-to-right; by similarity)
- Homo sapiens (Human): ACSL4, Long-chain-fatty-acid--CoA ligase 4 (O60488; physiological direction left-to-right; by similarity); ACSL3, Fatty acid CoA ligase Acsl3 (O95573; physiological direction left-to-right; by similarity); ACSL1, Long-chain-fatty-acid--CoA ligase 1 (P33121; physiological direction left-to-right; curator inference; PMID:21242590); ACSBG1, Long-chain-fatty-acid--CoA ligase ACSBG1 (Q96GR2; physiological direction left-to-right; curator inference; PMID:12975357); ACSL5, Long-chain-fatty-acid--CoA ligase 5 (Q9ULC5; physiological direction left-to-right; by similarity)
- Macaca fascicularis (Crab-eating macaque) (Cynomolgus monkey): ACSBG1, Long-chain-fatty-acid--CoA ligase ACSBG1 (Q4R4P9; physiological direction left-to-right; by similarity)
- Mus musculus (Mouse): Acsl1, Long-chain-fatty-acid--CoA ligase 1 (P41216; physiological direction left-to-right; curator inference; PMID:21245374); Acsl5, Long-chain-fatty-acid--CoA ligase 5 (Q8JZR0; physiological direction left-to-right; by similarity); Acsbg1, Long-chain-fatty-acid--CoA ligase ACSBG1 (Q99PU5; physiological direction left-to-right; by similarity); Acsl3, Fatty acid CoA ligase Acsl3 (Q9CZW4; physiological direction left-to-right; by similarity)
- Pongo abelii (Sumatran orangutan) (Pongo pygmaeus abelii): ACSL3, Fatty acid CoA ligase Acsl3 (Q5R668; physiological direction left-to-right; by similarity)
- Rattus norvegicus (Rat): Acsl5, Long-chain-fatty-acid--CoA ligase 5 (O88813; physiological direction left-to-right; curator inference; PMID:9722683); Acsl1, Long-chain-fatty-acid--CoA ligase 1 (P18163; physiological direction left-to-right; by similarity); Acsl3, Fatty acid CoA ligase Acsl3 (Q63151; physiological direction left-to-right; curator inference; PMID:8663269); Acsbg1, Long-chain-fatty-acid--CoA ligase ACSBG1 (Q924N5; physiological direction left-to-right; by similarity)

Literature: PMID:26474213
